RHEA:18217: diamine transaminase

Enzyme classification: EC 2.6.1.29, diamine transaminase
Equation: an alkane-alpha,omega-diamine + 2-oxoglutarate = an omega-aminoaldehyde + L-glutamate
Left side:
- an alkane-alpha,omega-diamine: POLYMER:9766; formula C2H10N2(CH2)n, charge (2)(0)n; polymer of CHEBI:70977
- 2-oxoglutarate [2-oxoglutarate(2−)]: CHEBI:16810; formula C5H4O5, charge -2; SMILES O=C([O-])CCC(=O)C(=O)[O-]
Right side:
- an omega-aminoaldehyde: POLYMER:12750; formula C2H6NO(CH2)n, charge (1)(0)n; polymer of CHEBI:133427
- L-glutamate [L-glutamate(1−)]: CHEBI:29985; formula C5H8NO4, charge -1; SMILES [NH3+][C@@H](CCC(=O)[O-])C(=O)[O-]
Status: approved, chemically balanced.
Gene Ontology function: GO:0019161 diamine:2-oxoglutarate transaminase activity
Cross-references: EcoCyc DIAMTRANSAM-RXN; MetaCyc DIAMTRANSAM-RXN; KEGG R07275
General form of 2 reaction(s):
- putrescine + 2-oxoglutarate = 4-aminobutanal + L-glutamate (RHEA:23816)
- cadaverine + 2-oxoglutarate = 5-aminopentanal + L-glutamate (RHEA:61624)

Enzymes curated in Swiss-Prot (47 proteins, 47 organisms):
- Escherichia coli (strain K12): patA, Putrescine aminotransferase (P42588; physiological direction left-to-right; experimental; PMID:12617754, PMID:30498244, PMID:3510672, PMID:28522202)
- Citrobacter koseri (strain ATCC BAA-895 / CDC 4225-83 / SGSC4696): patA, Putrescine aminotransferase (A8APX8; physiological direction left-to-right; by sequence model)
- Cronobacter sakazakii (strain ATCC BAA-894) (Enterobacter sakazakii): patA, Putrescine aminotransferase (A7MIU0; physiological direction left-to-right; by sequence model)
- Enterobacter sp. (strain 638): patA, Putrescine aminotransferase (A4WEQ6; physiological direction left-to-right; by sequence model)
- Escherichia coli (strain 55989 / EAEC): patA, Putrescine aminotransferase (B7LH08; physiological direction left-to-right; by sequence model)
- Escherichia coli (strain ATCC 8739 / DSM 1576 / NBRC 3972 / NCIMB 8545 / WDCM 00012 / Crooks): patA, Putrescine aminotransferase (B1IRP4; physiological direction left-to-right; by sequence model)
- Escherichia coli (strain K12 / DH10B): patA, Putrescine aminotransferase (B1XG77; physiological direction left-to-right; by sequence model)
- Escherichia coli (strain K12 / MC4100 / BW2952): patA, Putrescine aminotransferase (C4ZQY9; physiological direction left-to-right; by sequence model)
- Escherichia coli (strain SE11): patA, Putrescine aminotransferase (B6I445; physiological direction left-to-right; by sequence model)
- Escherichia coli (strain SMS-3-5 / SECEC): patA, Putrescine aminotransferase (B1LF65; physiological direction left-to-right; by sequence model)
- Escherichia coli (strain UTI89 / UPEC): patA, Putrescine aminotransferase (Q1R6Q7; physiological direction left-to-right; by sequence model)
- Escherichia coli O127:H6 (strain E2348/69 / EPEC): patA, Putrescine aminotransferase (B7UIY0; physiological direction left-to-right; by sequence model)
- Escherichia coli O139:H28 (strain E24377A / ETEC): patA, Putrescine aminotransferase (A7ZRV6; physiological direction left-to-right; by sequence model)
- Escherichia coli O157:H7: patA, Putrescine aminotransferase (Q8XAN1; physiological direction left-to-right; by sequence model)
- Escherichia coli O157:H7 (strain EC4115 / EHEC): patA, Putrescine aminotransferase (B5YRB3; physiological direction left-to-right; by sequence model)
- Escherichia coli O17:K52:H18 (strain UMN026 / ExPEC): patA, Putrescine aminotransferase (B7ND61; physiological direction left-to-right; by sequence model)
- Escherichia coli O1:K1 / APEC: patA, Putrescine aminotransferase (A1AFZ3; physiological direction left-to-right; by sequence model)
- Escherichia coli O45:K1 (strain S88 / ExPEC): patA, Putrescine aminotransferase (B7MB08; physiological direction left-to-right; by sequence model)
- Escherichia coli O6:H1 (strain CFT073 / ATCC 700928 / UPEC): patA, Putrescine aminotransferase (Q8FDF5; physiological direction left-to-right; by sequence model)
- Escherichia coli O6:K15:H31 (strain 536 / UPEC): patA, Putrescine aminotransferase (Q0TD34; physiological direction left-to-right; by sequence model)
- Escherichia coli O7:K1 (strain IAI39 / ExPEC): patA, Putrescine aminotransferase (B7NJT8; physiological direction left-to-right; by sequence model)
- Escherichia coli O8 (strain IAI1): patA, Putrescine aminotransferase (B7LZM2; physiological direction left-to-right; by sequence model)
- Escherichia coli O81 (strain ED1a): patA, Putrescine aminotransferase (B7N0M2; physiological direction left-to-right; by sequence model)
- Escherichia coli O9:H4 (strain HS): patA, Putrescine aminotransferase (A8A4N0; physiological direction left-to-right; by sequence model)
- Escherichia fergusonii (strain ATCC 35469 / DSM 13698 / CCUG 18766 / IAM 14443 / JCM 21226 / LMG 7866 / NBRC 102419 / NCTC 12128 / CDC 0568-73): patA, Putrescine aminotransferase (B7LQF8; physiological direction left-to-right; by sequence model)
- Klebsiella pneumoniae subsp. pneumoniae (strain ATCC 700721 / MGH 78578): patA, Putrescine aminotransferase (A6TEB2; physiological direction left-to-right; by sequence model)
- Klebsiella variicola (strain 342) (Klebsiella pneumoniae): patA, Putrescine aminotransferase (B5XTY7; physiological direction left-to-right; by sequence model)
- Pectobacterium atrosepticum (strain SCRI 1043 / ATCC BAA-672) (Erwinia carotovora subsp. atroseptica): patA, Putrescine aminotransferase (Q6D6Y6; physiological direction left-to-right; by sequence model)
- Salmonella agona (strain SL483): patA, Putrescine aminotransferase (B5F6B4; physiological direction left-to-right; by sequence model)
- Salmonella arizonae (strain ATCC BAA-731 / CDC346-86 / RSK2980): patA, Putrescine aminotransferase (A9MPU4; physiological direction left-to-right; by sequence model)
- Salmonella choleraesuis (strain SC-B67): patA, Putrescine aminotransferase (Q57JP1; physiological direction left-to-right; by sequence model)
- Salmonella dublin (strain CT_02021853): patA, Putrescine aminotransferase (B5FHV3; physiological direction left-to-right; by sequence model)
- Salmonella enteritidis PT4 (strain P125109): patA, Putrescine aminotransferase (B5QZ53; physiological direction left-to-right; by sequence model)
- Salmonella gallinarum (strain 287/91 / NCTC 13346): patA, Putrescine aminotransferase (B5REH5; physiological direction left-to-right; by sequence model)
- Salmonella heidelberg (strain SL476): patA, Putrescine aminotransferase (B4TIU6; physiological direction left-to-right; by sequence model)
- Salmonella newport (strain SL254): patA, Putrescine aminotransferase (B4T688; physiological direction left-to-right; by sequence model)
- Salmonella paratyphi A (strain AKU_12601): patA, Putrescine aminotransferase (B5BG29; physiological direction left-to-right; by sequence model)
- Salmonella paratyphi A (strain ATCC 9150 / SARB42): patA, Putrescine aminotransferase (Q5PC95; physiological direction left-to-right; by sequence model)
- Salmonella paratyphi B (strain ATCC BAA-1250 / SPB7): patA, Putrescine aminotransferase (A9N5Z8; physiological direction left-to-right; by sequence model)
- Salmonella paratyphi C (strain RKS4594): patA, Putrescine aminotransferase (C0PYZ1; physiological direction left-to-right; by sequence model)
- Salmonella schwarzengrund (strain CVM19633): patA, Putrescine aminotransferase (B4TVV2; physiological direction left-to-right; by sequence model)
- Salmonella typhi: patA, Putrescine aminotransferase (Q8Z3L9; physiological direction left-to-right; by sequence model)
- Salmonella typhimurium (strain LT2 / SGSC1412 / ATCC 700720): patA, Putrescine aminotransferase (Q8ZLX7; physiological direction left-to-right; by sequence model)
- Shigella boydii serotype 4 (strain Sb227): patA, Putrescine aminotransferase (Q31WW1; physiological direction left-to-right; by sequence model)
- Shigella flexneri: patA, Putrescine aminotransferase (Q83JJ8; physiological direction left-to-right; by sequence model)
- Shigella flexneri serotype 5b (strain 8401): patA, Putrescine aminotransferase (Q0T0J2; physiological direction left-to-right; by sequence model)
- Shigella sonnei (strain Ss046): patA, Putrescine aminotransferase (Q3YXH0; physiological direction left-to-right; by sequence model)

Literature: PMID:14154456
